RNAi-based biosynthetic pathway screens to identify in vivo functions of non-nucleic-acid-based metabolites such as lipids
RNAi-based biosynthetic pathway screens to identify in vivo functions of non-nucleic-acid-based metabolites such as lipids. Hongjie Zhang, et al. Nat Protoc. ;10(5):681-700. PMC5597045, F1

The biosynthesis of fatty acids FAs begins with a primer molecule, usually acetic acid, in the form of its CoA ester or attached to an acyl carrier protein (ACP), which forms malonyl-CoA by the activity of the enzyme acetyl-CoA carboxylase. Successive chain elongation, executed by adding malonyl-CoA as a chain extender to the single primer molecules through repeated multiple-step cycles catalyzed by the multifunctional FA synthase builds saturated short-chain FAs or medium-chain FAs. Acetyl-CoA is shown as primer example for even-numbered straight-chain FAs, and isovaleryl-CoA for odd-numbered monomethyl branched-chain FAs. Middle left: Long-chain-fatty-acid (LCFA) biosynthesis. Straight and branched medium-chain FAs are further elongated in two-carbon units using malonyl-CoA as donor through repeated four-step (condensation, reduction, dehydration and reduction) cycles catalyzed by an enzyme complex with four distinct enzymes. mmBCFA biosynthesis uses specific enzymes for some reactions. In C. elegans, for instance, ELO-3 condenses straight chain- and FAs, and ELO-5 and ELO-6 condense branched-chain FAs, whereas LET-767 is used for the reduction of either. Middle Right: Biosynthesis of unsaturated FAs. Saturated FAs are desaturated to monounsaturated and polyunsaturated FAs (MUFAs and PUFAs) by a wide range of desaturase-(delta 5-, 6-, 9, 12 and omega-3) and PUFA elongase-(omega-3 and 6) activities to generate a variety of unsaturated FAs with different lengths and different numbers of double bonds. In contrast to higher plants and mammals, C. elegans possesses all of the enzymes required for the de novo biosynthesis of 20:4(n-6) and 20:5(n-3) FAs. Starting with the primer acetyl-CoA, the biosynthesis of the PUFA 20:5(n-3) by this route involves ~ 30 distinct enzymes and 70 reactions. Bottom: Complex lipids. Products serve as building blocks for complex lipids, with saturated FAs dominating sphingolipids (SLs) and desaturated FAs dominating glycerols and phospholipids. Corresponding metabolic enzyme genes with experimentally confirmed functions in C. elegans are indicated in red.

Automatic matches of the figure's words to Homo sapiens gene names (unchecked): FAT2, FAT1, FAT3, FAT4
